Glt25d1: innate immunity interactions
Curated in InnateDB. Organism: Mus musculus.

- Eed physically associates with Glt25d1 (physical association). coimmunoprecipitation, stem cell, embryo, PMID 24457600